EC 2.5.1.79, thermospermine synthase (SABIO-RK enzyme)
Other names: S-adenosylmethioninamine:spermidine 3-aminopropyltransferase (thermospermine synthesizing); TSPMS; ACL5; SAC51
Class: Transferases > Transferring alkyl or aryl groups, other than methyl groups > Transferring alkyl or aryl groups, other than methyl groups

Reactions measured:
- Spermidine + S-Adenosylmethioninamine <-> 5'-Deoxy-5'-(methylthio)adenosine + Spermine
- S-Adenosylmethioninamine + Mitsubishine <-> 5'-Deoxy-5'-(methylthio)adenosine + N4-Aminopropylthermine